Organism: Homo sapiens

Complexes listed under this subunit:
- [this subunit] x3 [PDB; PDB:9c2a, PDB:9b95, PDB:9lxc, PDB:9c2c, PDB:9c2b, PDB:9b73, PDB:9lx5]

Subunit: P2RX1